Igf2bp1: innate immunity interactions
Curated in InnateDB. Organism: Mus musculus.

Eed physically associates with Igf2bp1 (physical association). coimmunoprecipitation, stem cell, embryo, PMID 24457600